Regulon: AbgR regulon
Organism: Serratia proteamaculans 568
Source: RegPrecise 3
Regulator type: Transcription factor
Regulation mode: repressor (activator)
Size: 4 genes in 2 operons
Method: comparative genomics reconstruction; positions are relative to the first gene's start codon
Biological process: p-aminobenzoyl-glutamate utilization
Effector: p-aminobenzoyl-glutamate
Regulator family: LysR
Regulator locus tag: Spro_4199
Regulog: AbgR - Enterobacteriales

Regulated operons:
Operon abgR
  Site: GATAAACAACGGTTATC at -28 (score 5.6)
  abgR (Spro_4199): transcriptional regulator AbgR
Operon abgA-abgB-abgT
  Site: GATAACCGTTGTTTATC at -260 (score 5.6)
  abgA (Spro_4200): aminobenzoyl-glutamate utilization protein A
  abgB (Spro_4201): aminobenzoyl-glutamate utilization protein B
  abgT (Spro_4202): aminobenzoyl-glutamate transport protein
